MNXR177152: RXN-8272.c

Reaction: NADH + O2 + carbon disulfide = hydrogen sulfide + carbonyl sulfide + NAD(+) + H2O
Not balanced or not checked.
Compounds:
- NADH (MNXM10; chebi:57945), C21H27N7O14P2, charge -2, SMILES NC(=O)C1=CN([C@@H]2O[C@H](COP(=O)([O-])OP(=O)([O-])OC[C@H]3O[C@@H](N4C=NC5=C4N=CN=C5N)[C@H](O)[C@@H]3O)[C@@H](O)[C@H]2O)C=CC1
- O2 (MNXM735438; chebi:15379), O2, charge 0, SMILES O=O
- carbon disulfide (MNXM8369; chebi:23012), CS2, charge 0, SMILES S=C=S
- hydrogen sulfide (MNXM1366460; chebi:29919), HS, charge -1, SMILES [H][S-]
- carbonyl sulfide (MNXM2984; chebi:16573), COS, charge 0, SMILES O=C=S
- NAD(+) (MNXM8; chebi:57540), C21H26N7O14P2, charge -1, SMILES NC(=O)C1=CC=C[N+]([C@@H]2O[C@H](COP(=O)([O-])OP(=O)([O-])OC[C@H]3O[C@@H](N4C=NC5=C4N=CN=C5N)[C@H](O)[C@@H]3O)[C@@H](O)[C@H]2O)=C1
- H2O (WATER; mnx:WATER), H2O, charge 0, SMILES [H]O[H]

The same reaction in each source database:
- ModelSEED rxn24741 (RXN-8272.c): NADH + O2 + 2 H+ + Carbon disulfide = H2O + NAD + H2S + Carbonyl sulfide
